chloroacetonitrile
Mus musculus, Comparative Toxicogenomics Database, MeSH C069277

Chloroacetonitrile results in increased expression of protein:
- Atf6, Ddit3, Hspa5 (PMID 36940772)

Chloroacetonitrile results in decreased expression of protein:
- Bmp15, Cyp11a1 (PMID 36940772)

Chloroacetonitrile affects the localization of protein:
- Pcnt, Plk1 (PMID 36940772)

Chloroacetonitrile affects the localization of protein modified form:
- Aurka (PMID 36940772)

Chloroacetonitrile results in increased activity of protein:
- Casp3 (PMID 19576970)

Effects on cell and tissue processes:
- chloroacetonitrile affects microtubule organizing center, in Oocytes (PMID 36940772)
- chloroacetonitrile results in increased negative regulation of oocyte maturation, in Oocytes (PMID 36940772)
- chloroacetonitrile results in increased negative regulation of ovarian follicle development, in Ovary (PMID 36940772)
- chloroacetonitrile results in increased negative regulation of spindle assembly, in Oocytes (PMID 36940772)
- chloroacetonitrile results in increased positive regulation of reactive oxygen species biosynthetic process, in Oocytes (PMID 36940772)
